Type: antibody

Targets:
stabilin 1 [STAB1] (antibody, binding; pKd 9.1; human; PMID 35500016)
stabilin 1 (antibody, binding; pKd 9.0; monkey; PMID 35500016)

Ligand: bexmarilimab